Caption: Synthesis of ML029 (4).
Paper: Synthesis and physicochemical characterization of novel phenotypic probes targeting the nuclear factor-kappa B signaling pathway. Paul M Hershberger, et al. Beilstein J Org Chem. 2013;9:900-907. PMC3678512, S1
Pathway figure: Synthesis of ML029 (4)
